3-Methyl-1-hydroxybutyl-ThPP
KEGG compound C15974
Also called: 3-Methyl-1-hydroxybutyl-TPP

## Properties
  Formula: C17H29N4O8P2S
  Exact mass: 511.1181
  Mol weight: 511.45

## Reactions
  4-Methyl-2-oxopentanoate + Thiamin diphosphate <=> 3-Methyl-1-hydroxybutyl-ThPP + CO2 (R07601, EC 1.2.4.4)
  3-Methyl-1-hydroxybutyl-ThPP + Enzyme N6-(lipoyl)lysine <=> [Dihydrolipoyllysine-residue (2-methylpropanoyl)transferase] S-(3-methylbutanoyl)dihydrolipoyllysine + Thiamin diphosphate (R07602, EC 1.2.4.4)

## Pathways
  Valine, leucine and isoleucine degradation (map00280)
  Lipoic acid metabolism (map00785)

## Cross-references
  PubChem: 47205287
  ChEBI: 80220
  NIKKAJI: J2.799.840B
